Pathway: acetyl-CoA biosynthesis
Organism: Staphylococcus aureus (strain N315)

Class: Metabolic intermediate biosynthesis

Sub-pathway: acetyl-CoA from acetate
Step 1 of 2: Acetate kinase, gene ackA (SA1533), UniProt Q99TF2, EC 2.7.2.1
  acetate + ATP = acetyl phosphate + ADP [RHEA:11352]
  Cofactors: Mg(2+), Mn(2+)
  Location: Cytoplasm
  Function: Catalyzes the formation of acetyl phosphate from acetate and ATP. Can also catalyze the reverse reaction.
  Evidence for the pathway: by sequence model
Step 2 of 2: Phosphate acetyltransferase, gene pta (SA0545), UniProt P99092, EC 2.3.1.8
  acetyl-CoA + phosphate = acetyl phosphate + CoA [RHEA:19521]
  Location: Cytoplasm
